Candidate Homo sapiens genes, from OCR of the figure and alias matching: NOX1, LPO, CAT
Candidate Mus musculus genes, from OCR of the figure and alias matching: Nox1, oh, Lpo, gs, Gs, Cat, H1, H20, ap, ci

Caption: NO/peroxynitrite and HOCl signal interact with aquaporins. (A): Catalase protects towards ROS/RNS signaling. Superoxide anions generated by NOX1 are the basis for HOCl signaling (#1), as they lead to the formation of H2O2, and also for NO/peroxynitrite signaling (#2), as they are reaction partners for NO. HOCl signaling requires the presence of POD (#3), whereas NO/peroxynitrite signaling is determined by NOS-derived NO (#4). Membrane-associated catalase prevents HOCl signaling through decomposition of H2O2 (#5–7). As a consequence of H2O2 decomposition, the influx of H2O2 through aquaporins is minimal (#8). Catalase also prevents NO/peroxynitrite signaling, as it oxidizes NO (#9) in a two-step reaction that requires compound I of catalase, and as it decomposes peroxnitrite (#10). (B): Consequences of catalase inhibition. The inhibition of catalase (#1) reactivates HOCl signaling (#2–4), but the resultant lipid peroxidation (LPO) first remains without effects as it is efficiently repaired by GSH/GPx (#5), as long as the influx of H2O2 through aquaporins (#6, 7) has not achieved glutathione depletion. Inhibition of catalase abrogates oxidation of NO and decomposition of peroxynitrite and therefore reactivates NO/peroxynitrite signaling (#8–11). The resultant lipid peroxidation is blocked by GSH/GPx as well (#12). (C) Final steps. As a consequence of catalase inhibition (#1), H2O2 influx through aquaporins (#2) finally leads to the depletion of GSH (#3) and renders the complex GPx/GSH nonfunctional. Therefore, HOCl signaling (#4–6) and NO/peroxynitrite signaling (#8–11) are no longer counteracted by GPX/GSG and induce the mitochondrial pathway of apoptosis (#7, #10). Importantly, NO/peroxynitrite signaling and HOCl signaling act sequentially, but not in concert, due to complex consumption reactions between NO and H2O2 [].
Paper: Inhibition of Membrane-Associated Catalase, Extracellular ROS/RNS Signaling and Aquaporin/H2O2-Mediated Intracellular Glutathione Depletion Cooperate during Apoptosis Induction in the Human Gastric Carcinoma Cell Line MKN-45. Georg Bauer. Antioxidants (Basel). 2021 Oct;10(10):1585. PMC8533628, F16
Pathway figure: Inhibition of Membrane-Associated Catalase, Extracellular ROS/RNS Signaling and Aquaporin/H2O2-Mediated Intracellular Glutathione Depletion Cooperate during Apoptosis Induction in the Human Gastric Carcinoma Cell Line MKN-45
